# Cefmetazole sodium
KEGG compound C08104

## Properties
Formula: C15H16N7O5S3. Na
Exact mass: 493.0273
Mol weight: 493.5162

## Comment
Same as: D00911

## Cross-references
CAS: 56796-39-5
PubChem: 10304
ChEBI: 3490
NIKKAJI: J67.779E
